Organism: Homo sapiens
Source: UniProt tissue, tissue

Members (6):
BCAN, CLCC1, COL4A4, RS1, SLCO2B1, VSX1

Category: Inner nuclear layer